MNXR196861: reaction in the MetaNetX namespace

Reaction: 1-O-(trans-sinapoyl)-beta-D-glucose + anthocyanin A5 = D-glucose + anthocyanin A9
Mass and charge balanced.
EC numbers: 2.3.1

The same reaction in each source database:
- MetaCyc RXN-15332: arabidopsis anthocyanin A5 + 1-O-sinapoyl-beta-D-glucose => arabidopsis anthocyanin A9 + D-glucopyranose
